# Pyrene-4,5-dione + NADH + H+ <=> 4,5-Dihydroxypyrene + NAD+
KEGG reaction R09219

## Equation
Pyrene-4,5-dione + NADH + H+ <=> 4,5-Dihydroxypyrene + NAD+

## Compounds
  NAD+ (C00003, C21H28N7O14P2)
  NADH (C00004, C21H29N7O14P2)
  H+ (C00080, H)
  4,5-Dihydroxypyrene (C18250, C16H10O2)
  Pyrene-4,5-dione (C18251, C16H8O2)

## Substrate-product pairs
  NAD+ / NADH (RC00001)
  4,5-Dihydroxypyrene / Pyrene-4,5-dione (RC02466)

## Pathways
  Polycyclic aromatic hydrocarbon degradation (map00624)
  Microbial metabolism in diverse environments (map01120)

## Enzymes
  (EC 1.6.5.-)

## Comment
  quinone reductase
